Pathway figure: Modulation of cellular reactive oxygen species (ROS)
Paper: Glutathione Peroxidase-1 in Health and Disease: From Molecular Mechanisms to Therapeutic Opportunities. Edith Lubos, et al. Antioxid Redox Signal. 2011 Oct 1;15(7):1957-1997. PMC3159114, F1
Automatic matches of the figure's words to Homo sapiens gene names (unchecked): NOX4, GPX1, PRX

Caption: Modulation of cellular reactive oxygen species (ROS). Superoxide originates from normal mitochondrial respiration or from enzymatic sources, such as NADPH oxidases (NOX), uncoupled endothelial nitric oxide synthase (eNOS), or p-450 (CYP) isoforms. Superoxide is dismutated spontaneously or enzymatically to hydrogen peroxide. Extracellular superoxide dismutase (ECSOD), intracellular copper, zinc SOD (Cu, ZnSOD), or mitochondrially localized manganese SOD (MnSOD) are enzymatic sources of this conversion. Hydrogen peroxide can also be produced directly by xanthine oxidase and NADPH oxidase subtype 4. Under certain oxidative stress conditions such as ischemia-reperfusion, hydrogen peroxide can react with free iron to promote the formation of hydroxyl radical. Under normal cellular conditions the amount of free iron in the cell is low limiting the flux through this pathway (illustrated by light gray). Hydrogen peroxide is subsequently enzymatically reduced by glutathione peroxidases (GPxs), including GPx-1, as well as catalase and peroxiredoxins (Prxs). Catalase is primarily in the peroxisomes, whereas various Prxs localize to the mitochondria (e.g., Prx 3,5) or cytosol (such as Prx 1,2). Most Prxs utilize thioredoxin as a source of reducing equivalents, although Prx 6 appears to function as a reduced glutathione (GSH)-dependent peroxidase. Importantly, GPx-1 can be found in the cytosol, in mitochondria, and also in peroxisomes. GPx-1 utilizes GSH as a cofactor to reduce hydrogen peroxide, resulting in the formation of oxidized glutathione (GSSG). For simplicity, peroxisomes, thioredoxin, and mitochondrial GSH, are not represented in this figure.
